MUC2: pathway-derived functional interactions
Reactome functional interaction network. Organism: Homo sapiens.

- MUC2 is acted on by [catalysis] A4GNT, B3GNT2, B3GNT3, B3GNT4, B3GNT5, B3GNT6, B3GNT7, B3GNT8, B4GALT5, C1GALT1, C1GALT1C1, CHST4, GALNT1, GALNT10, GALNT11, GALNT12, GALNT13, GALNT14, GALNT15, GALNT2, GALNT3, GALNT4, GALNT5, GALNT6, GALNT7, GALNT8, GALNT9, GCNT1, GCNT3, GCNT4, ST3GAL1, ST3GAL2, ST3GAL3, ST3GAL4, ST6GAL1, ST6GALNAC2, ST6GALNAC4.
- MUC2 is acted on by [expression control] SP1, SP3, TP53.
- MUC2 is functionally linked, without direction, to [same complex, shared input] CLEC10A.